5-Hydroxyvalproic acid
KEGG compound C16650
Also called: 2-n-Propyl-5-hydroxypentanoic acid; 5-OH-VPA

## Properties
Formula: C8H16O3
Exact mass: 160.1099
Mol weight: 160.21

## Reactions
Valproic acid + NADPH + H+ + Oxygen <=> 5-Hydroxyvalproic acid + NADP+ + H2O (R08326, EC 1.14.14.-)
5-Hydroxyvalproic acid <=> 2-Propylglutaric acid (R08334)

## Pathways
Drug metabolism - cytochrome P450 (map00982)

## Classification
Lipids > FA  Fatty acyls > FA01 Fatty Acids and Conjugates > FA0105 Hydroxy fatty acids

## Cross-references
CAS: 53660-23-4
PubChem: 51090974
ChEBI: 80636
NIKKAJI: J362.524I
